Ortholog: anthranilate-CoA-ACP transferase
KEGG ortholog K22798
Symbol: auaE
EC: 6.2.1.-

Reactions catalysed
Anthraniloyl-CoA + 2 Malonyl-CoA <=> 2-Methylquinolin-4-ol + 3 CO2 + 3 CoA (R12049)

Pathways
Biosynthesis of various antibiotics (map00998)
Metabolic pathways (map01100)
Biosynthesis of secondary metabolites (map01110)

Modules
Aurachin biosynthesis, anthranilate => aurachin A (M00848)

Functional classification
Enzymes > 6. Ligases > 6.2  Forming carbon-sulfur bonds > 6.2.1  Acid-thiol ligases > 6.2.1.-

Cross-references
RN: R12049
COG: COG0318

References
Pistorius D et al. Unprecedented anthranilate priming involving two enzymes of the acyl adenylating superfamily in aurachin biosynthesis. J Am Chem Soc 133:12362-5 (2011) doi:10.1021/ja203653w
Sandmann A et al. A Type II polyketide synthase from the gram-negative Bacterium Stigmatella aurantiaca is involved in Aurachin alkaloid biosynthesis. Angew Chem Int Ed Engl 46:2712-6 (2007) doi:10.1002/anie.200603513
